Kinetic measurements of one enzymatic reaction
Lactobacillus plantarum: carboxy-lyases (EC 4.1.1), padA (F9ULL2). Source: Characterization of the p-coumaric acid decarboxylase from Lactobacillus plantarum CECT 748(T) (PMID 18416556).
  - forward direction; rate law Michaelis-Menten; recombinant; pH 6.5, 30 °C; concentration(4-Coumarate) 0.000125 to 0.048 M, concentration(unknown compound) 9e-05 mg/ml, Km(4-Coumarate) 0.00112 M, Vmax 0.0001975 mol s^-1 g^-1

Reaction: 4-Coumarate <-> CO2 + 4-Hydroxystyrene (SABIO-RK)
Pathways: Biosynthesis of secondary metabolites; Phenylpropanoid biosynthesis
KEGG Reaction: R02952
MetaNetX Reaction: MNXR107848
Rhea Reaction: 33229
MetaCyc Reaction: RXN-802